Candidate Homo sapiens genes, from OCR of the figure and alias matching: EGF, TGFA, HBEGF, HGF, GAS6, EGFR, AXL, EPHA2, MMP9, MTOR

Caption: Epidermal growth factor receptor (EGFR) signaling pathway and potential mechanism of resistance to cetuximab and panitumumab .
Paper: Application of phototherapeutic-based nanoparticles in colorectal cancer. Jiaxin Yan, et al. Int J Biol Sci. 2021;17(5):1361-1381. PMC8040477, F4
Pathway figure: Epidermal growth factor receptor (EGFR) signaling pathway and potential mechanism of resistance to cetuximab and panitumumab
